[dihydroxy(sulfanylidene)-lambda5-arsanyl]sulfanide (cpd46874) in ModelSEED biochemistry

formula HAsO2S2, charge -2, mass 173.056; SMILES [O-][As](O)(=S)[S-]; InChIKey YDWCWSGPZRFQSO-UHFFFAOYSA-L

MetaCyc CPD-24398

Formed in:
- H+ + H2S + sulfanylarsonate => H2O + [dihydroxy(sulfanylidene)-lambda5-arsanyl]sulfanide (rxn58616)
Consumed in:
- H+ + H2S + [dihydroxy(sulfanylidene)-lambda5-arsanyl]sulfanide => H2O + [hydroxy(sulfanidyl)sulfanylidene-lambda5-arsanyl]sulfanide (rxn59778)